Organism: Drosophila melanogaster

Components:
CG9067 (UniProt A1Z8I0)
Trs31 (UniProt Q7K2Q8)
Bet5 (UniProt Q9VA95)
Trs33 (UniProt Q9VF82)
SIDL (Trafficking protein particle complex subunit 10, UniProt Q9VFB7)
brun (Protein brunelleschi, UniProt Q9VIL0)
Trs23 (UniProt Q9VLI9)
Bet3 (UniProt Q9VSY8)
Trs20 (Probable trafficking protein particle complex subunit 2, UniProt Q9VUZ1)

Evidence: biological system reconstruction evidence based on inference from background scientific knowledge used in manual assertion (ECO:0005547)
References: PMID 19934220, PMID 25453831, PMID 29273580

Complex: TRAPPII complex
Complex Portal accession: CPX-2271
Also called: Transport protein particle II complex

Multimeric vesicle tethering complex involved in vesicle transport between endoplasmic reticulum and Golgi compartments and in the regulation of COPI vesicle coating. Acts as guanine exchange factors towards RAB proteins, primarily activating Rab11 (O18335), which acts at the late Golgi to recycle from endosomes, and traffic to the surface

Gene Ontology: TRAPPII protein complex (GO:1990071); endoplasmic reticulum to Golgi vesicle-mediated transport (GO:0006888); guanyl-nucleotide exchange factor activity (GO:0005085); Golgi apparatus (GO:0005794)